MNXR197074: RXN-7482.c

Reaction: H(+) + 2,4,6-trihydroxybenzophenone + O2 + NADPH = 2,3',4,6-tetrahydroxybenzophenone + NADP(+) + H2O
Mass and charge balanced.
Compounds:
- H(+) (MNXM1; mnx:PROTON), H, charge 1, SMILES [H+]
- 2,4,6-trihydroxybenzophenone (MNXM34486; chebi:77765), C13H9O4, charge -1, SMILES O=C(C1=CC=CC=C1)C1=C(O)C=C(O)C=C1[O-]
- O2 (MNXM735438; chebi:15379), O2, charge 0, SMILES O=O
- NADPH (MNXM738702; chebi:57783), C21H26N7O17P3, charge -4, SMILES NC(=O)C1=CN([C@@H]2O[C@H](COP(=O)([O-])OP(=O)([O-])OC[C@H]3O[C@@H](N4C=NC5=C4N=CN=C5N)[C@H](OP(=O)([O-])[O-])[C@@H]3O)[C@@H](O)[C@H]2O)C=CC1
- 2,3',4,6-tetrahydroxybenzophenone (MNXM3153; chebi:77647), C13H9O5, charge -1, SMILES O=C(C1=CC(O)=CC=C1)C1=C(O)C=C(O)C=C1[O-]
- NADP(+) (MNXM5; chebi:58349), C21H25N7O17P3, charge -3, SMILES NC(=O)C1=CC=C[N+]([C@@H]2O[C@H](COP(=O)([O-])OP(=O)([O-])OC[C@H]3O[C@@H](N4C=NC5=C4N=CN=C5N)[C@H](OP(=O)([O-])[O-])[C@@H]3O)[C@@H](O)[C@H]2O)=C1
- H2O (WATER; mnx:WATER), H2O, charge 0, SMILES [H]O[H]

The same reaction in each source database:
- ModelSEED rxn24298 (RXN-7482.c): NADPH + O2 + H+ + 2,4,6-Trihydroxybenzophenone = H2O + NADP + 2,3',4,6-Tetrahydroxybenzophenone
